Organism: Arabidopsis thaliana
Source: AGRIS AtRegNet

Targets (1):
- 4CL1 (AT1G51680), 4-coumarate:CoA ligase 1: direct, Taylor-Teeples et al. 2014, PMID 25533953

Regulon: NF-YC9 regulon
Regulator gene: AT1G08970, nuclear factor Y, subunit C9
